# beta-1,4-galactosyltransferase
KEGG ortholog K23067
Symbol: waaX

[Pathways]
  Lipopolysaccharide biosynthesis (map00540)

[Functional classification]
  KEGG Orthology (KO) > Brite Hierarchies > Protein families: metabolism > Lipopolysaccharide biosynthesis proteins
  Lipopolysaccharide biosynthesis proteins > Core region

[Cross-references]
  COG: COG3306
  CAZy: GT25

[References]
  Heinrichs DE et al. The assembly system for the outer core portion of R1- and R4-type lipopolysaccharides of Escherichia coli. The R1 core-specific beta-glucosyltransferase provides a novel attachment site for O-polysaccharides. J Biol Chem 273:29497-505 (1998) PMID:9792656
